wbbI, d-Galf:alpha-d-Glc beta-1,6-galactofuranosyltransferase (Escherichia coli K-12)

Lipid-related gene in the LIPID MAPS Proteome Database (LMP007672). Gene ID 947041. UniProt P37749.

Synonyms: ECK2028; JW2019; yefG
Summary: WbbI is a -1,6-galactofuranosyltransferase that uses UDP-galactofuranose as the donor and has a modest preference for pyranoside acceptor substrates of the -D-gluco configuration . [More information is available at EcoCyc: EG11983].
Function: Involved in the transfer of galactofuranose (Galf) onto an alpha-D-gluco-configured acceptor substrate to form a beta-1,6- linkage. It uses n-octyl alpha-D-glucopyranoside as an acceptor substrate for the addition of galactofuranose from the donor substrate UDP-galactofuranose. It is not able to use beta-D- glucopyranoside isomers. {ECO:0000269 PubMed:17047874}.
Pathway: Bacterial outer membrane biogenesis; lipopolysaccharide biosynthesis.
Subcellular Location: Cytoplasm {ECO:0000305}.
GO function: lipopolysaccharide-1,6-galactosyltransferase activity (IDA)
GO process: lipopolysaccharide biosynthetic process (IEA)
GO component: cytoplasm (IEA)
Domains: UDP-Galfuran_transf